arylesterase (EC 3.1.1.2): catalytic mechanism

This variant of serum paraoxonase (PON1) was obtained by directed evolution. Members of the PON family have been identified, and PON1 is present in Homo sapiens, Oryctolagns cuniculus, Mus musculus and Rattus rattus. It catalyses the hydrolysis and thereby inactivation of various organophosphates, including the nerve agents sarin and soman. Recently, PON1 has been found to play an important role in drug metabolism and in the prevention of atherosclerosis.
Reference protein: Serum paraoxonase/arylesterase 1, PON1 (P27170) of Oryctolagus cuniculus (Rabbit)
Reaction: water (CHEBI:15377) + phenyl acetate (CHEBI:8082) => hydron (CHEBI:15378) + acetate (CHEBI:30089) + phenol (CHEBI:15882)

Catalytic residues:
- Glu53 (Glu53 in PDB 1v04 chain A, CATH 2.120.10.30): metal ligand
- Asn270 (Asn270 in PDB 1v04 chain A, CATH 2.120.10.30): metal ligand
- Asp269 (Asp269 in PDB 1v04 chain A, CATH 2.120.10.30): metal ligand
- Asn224 (Asn224 in PDB 1v04 chain A, CATH 2.120.10.30): metal ligand
- Asn168 (Asn168 in PDB 1v04 chain A, CATH 2.120.10.30): metal ligand
- His115 (His115 in PDB 1v04 chain A, CATH 2.120.10.30): increase nucleophilicity, proton acceptor, proton donor, proton relay
- His134 (His134 in PDB 1v04 chain A, CATH 2.120.10.30): increase basicity, proton acceptor, proton donor

Mechanism proposal 1 (rating 3 of 3): His 115 acts as a general base by deprotonating a water molecule, activating it for nucleophilic attack on the substrate ester carbonyl. His 134 acts as a 'proton shuttle' to take a proton away from His 115, thereby increasing its basicity. A negatively charged, tetrahedral intermediate is formed, which is stabilised by a positively charged Ca2+. As the carbonyl is reformed, the ester bond is broken, forming the products.
Step 1. His 115 acts as a general base by deprotonating a water molecule, activating it for nucleophilic attack on the substrate ester carbonyl. His 134 acts as a 'proton shuttle' to take a proton away from His 115, thereby increasing its basicity. A negatively charged, tetrahedral intermediate is formed, which is stabilised by a positively charged Ca2+.
Step 2. The carbonyl reforms and the ester bond is broken creating the products.
Step 3. Inferred reaction step, restoring the enzyme to its native state.
Chemical components: bimolecular nucleophilic addition, inferred reaction step, overall product formed, native state of enzyme regenerated, unimolecular elimination by the conjugate base, overall reactant used, proton transfer
References: Structure and evolution of the serum paraoxonase family of detoxifying and anti-atherosclerotic enzymes (PMID:15098021); Catalytic metal ion rearrangements underline promiscuity and evolvability of a metalloenzyme. (PMID:23318950)
